Schematic model for the role of TGFB signaling pathways in iTreg and Th17 cell development
Role of SMAD and Non-SMAD Signals in the Development of Th17 and Regulatory T Cells. Ling Lu, et al. J Immunol. ;184(8):4295-4306. PMC3087811, F8

Schematic model for the role of TGF-β signaling pathways in iTreg and Th17 cell development. TGF-β binding induces heteromeric complex formation of TβR-II and TβR-I. This complex activates SMAD2 or SMAD3, as well as the ERK and JNK MAPKs pathways, which induces Foxp3 expression and drives the development of induced regulatory T cells when IL-2 is present. Conversely, this complex activates STAT3, JNK, and p38 MAPKs, promoting RORγt-expressing CD4+ cells to differentiate into Th17 cells when IL-6 is present. Foxp3 expression can suppress RORγt+ cells from conversion to Th17 cells, but IL-6 signaling pathway molecules, such as STAT3 and SMAD7, also have a negative feedback on Foxp3+ induced regulation differentiation.

Automatic matches of the figure's words to Homo sapiens gene names (unchecked): SMAD7, TGFBR3, FOXP3
